UMP biosynthesis via de novo pathway in Podospora anserina (Pleurage anserina)

Class: Pyrimidine metabolism

Sub-pathway: UMP from orotate
Step 1 of 2: Orotate phosphoribosyltransferase, gene URA5, UniProt P08309, EC 2.4.2.10
  orotidine 5'-phosphate + diphosphate = orotate + 5-phospho-alpha-D-ribose 1-diphosphate [RHEA:10380]
